Pathway figure: Phorbol ester-induced angiogenesis of endothelial progenitor cells: The role of NADPH oxidase-mediated, redox-related matrix metalloproteinase pathways
Paper: Phorbol ester-induced angiogenesis of endothelial progenitor cells: The role of NADPH oxidase-mediated, redox-related matrix metalloproteinase pathways. Tao-Cheng Wu, et al. PLoS One. 2019;14(1):e0209426. PMC6333344, F8

Caption: (A) PMA activates the PKCα/Erk1/Erk2/NADPH oxidase pathway to enhance ROS generation, which in turn initiates the activation of NF-κB and ultimately induces MMP-9 expression in late EPCs. (B) PMA activates the PKCα/MAPKs/NADPH oxidase/ROS/NF-κB or PKCα/Akt pathways to induce MMP-2 expression, which may further enhance cell migration and tube formation of EPCs.
